MetaCyc pathway: vancomycin resistance I

3 reactions in ModelSEED biochemistry, ordered through shared intermediates.

1. rxn00500 | (R)-Lactate:NAD+ oxidoreductase | NAD + D-Lactate <=> NADH + Pyruvate + H+ | EC 1.1.1.28; dG'0 5.0 +/- 2.3 kcal/mol (openTECR)
2. rxn07466 | D-Ala-D-Ala dipeptidase | H2O + Ala-Ala <=> 2 D-Alanine | EC 3.4.13.22, 3.4.17.14
3. rxn16431 | D-alanine:(R)-lactate ligase (ADP-forming) | ATP + D-Alanine + D-Lactate <=> ADP + Phosphate + D-Alanyl-(R)-lactate | EC 6.1.2.1

Classes: Vancomycin Resistance; Antibiotic Resistance; Detoxification; Cell Wall Biosynthesis; Cell Structure Biosynthesis